Regulon: AraR regulon
Species: Bacteroides plebeius DSM 17135
Database: RegPrecise 3
Biological process: Arabinose utilization
Effector: Arabinose
Regulator family: NrtR
Regulator locus tag: BACPLE_02213
Regulog: AraR - Bacteroidaceae
Regulator type: Transcription factor
Regulation mode: repressor
Size: 7 genes in 3 operons
Method: comparative genomics reconstruction; positions are relative to the first gene's start codon

Regulated operons:
Operon araP
  Site: TTAGTGTTACTAATACACTTT at -94 (score 5.6)
  araP (BACPLE_02216): Predicted sodium-dependent arabinose transporter, MFS family
Operon araM-araR-araD-araA-araB
  Site: TAAGTGTTACTTTTACACCAT at -45 (score 5.6)
  araM (BACPLE_02214): L-arabinose mutarotase
  araR (BACPLE_02213): Transcriptional regulator for arabinose utilization, NrtR family
  araD (BACPLE_02212): L-ribulose-5-phosphate 4-epimerase (EC 5.1.3.4)
  araA (BACPLE_02211): L-arabinose isomerase (EC 5.3.1.4)
  araB (BACPLE_02210): Ribulokinase (EC 2.7.1.16)
Operon abf1
  Sites: AAAATGTCAAATGTACACCCA at -81 (score 4.5); AAAGTGTGAAATAAACAAGTA at -33 (score 4.4)
  abf1 (BACPLE_02644): Alpha-N-arabinofuranosidase (EC 3.2.1.55), GH51 family
